FZD6
Organism: Homo sapiens
Identifier: O60353
Protein name: Frizzled-6

Regulation collected from pathway and interaction resources:
- WNT3A (Protein Wnt-3a) activates FZD6 [CellCall, CellTalkDB, EMBRACE, Fantom5, Guide2Pharma, Ramilowski2015, Wang, connectomeDB2020, iTALK, scConnect; PMID 21128903, 21665003, 21]
- WNT4 (Protein Wnt-4) activates FZD6 [CellCall, CellTalkDB, Cui2007, EMBRACE, Fantom5, Guide2Pharma, HPMR, HPRD, NetPath, Ramilowski2015, SPIKE, Wang, connectomeDB2020, iTALK, scConnect; PMID 15265686, 21541287, 10557084]
- WNT5A (Protein Wnt-5a) activates FZD6 [CellCall, CellChatDB, CellPhoneDB, CellTalkDB, EMBRACE, Fantom5, Guide2Pharma, Ramilowski2015, SIGNOR, Wang, connectomeDB2020, iTALK, scConnect; PMID 21665003, 16273260]
- CTHRC1 (Collagen triple helix repeat-containing protein 1) acts on FZD6 [CellTalkDB, Cellinker, EMBRACE, Fantom5, Ramilowski2015, STRING, connectomeDB2020, iTALK; PMID 18606138]
- GRK2 (G protein-coupled receptor kinase 2) acts on FZD6 [PhosphoSite; PMID 30309985]
- SFRP1 (Secreted frizzled-related protein 1) inhibits FZD6 [CellCall, CellTalkDB, Cellinker, EMBRACE, Fantom5, HPRD, NetPath, Ramilowski2015, SPIKE, Wang, connectomeDB2020, iTALK; PMID 10347172]
- WNT1 (Proto-oncogene Wnt-1) activates FZD6 [SIGNOR, Wang; PMID 22944199]
- WNT11 (Protein Wnt-11) activates FZD6 [CellCall, CellChatDB, SIGNOR, Wang; PMID 16273260]
- WNT16 (Protein Wnt-16) activates FZD6 [CellCall, CellTalkDB, EMBRACE, Fantom5, STRING, Wang, iTALK; PMID 32196115]
- WNT5B (Protein Wnt-5b) activates FZD6 [CellCall, CellChatDB, SIGNOR, Wang; PMID 16273260]
- ZNRF3 (E3 ubiquitin-protein ligase ZNRF3) inhibits FZD6 [KEGG-MEDICUS, SIGNOR; PMID 22575959]
- Signalling regulators without a cited paper, each acts on FZD6: CSNK1E, GRK5 [PhosphoSite]
- Signalling regulators without a cited paper, each inhibits FZD6: RNF43 [KEGG-MEDICUS]; SFRP2, SFRP4, SFRP5 [Wang]
- Signalling regulators without a cited paper, each activates FZD6: ROR1, ROR2, RYK [CellChatDB-cofactors]; WNT10A, WNT10B, WNT2, WNT2B, WNT3, WNT7A, WNT7B, WNT8A, WNT8B, WNT9A, WNT9B [Wang]
- AR (Androgen receptor) regulates transcription of FZD6 [HTRIdb; PMID 20610535]
- CREB1 (Cyclic AMP-responsive element-binding protein 1) induces transcription of FZD6 [ExTRI, NTNU.Curated; PMID 21937024]
- FOXP3 (Forkhead box protein P3) regulates transcription of FZD6 [HTRIdb; PMID 20554955]
- hsa-miR-140 targets the mRNA of FZD6 [miRTarBase; PMID 26175215]
- hsa-miR-497 targets the mRNA of FZD6 [miRTarBase; PMID 32677984]
- hsa-miR-935 targets the mRNA of FZD6 [miRTarBase; PMID 33791198]
- Phosphorylation at Ser648 by CSNK1E [PhosphoSite]; GRK5 [PhosphoSite]; GRK2 [PhosphoSite]

Intercellular roles and location: adhesion, cell adhesion, cell surface, extracellular, intracellular, matrix adhesion, plasma membrane, plasma membrane transmembrane, receptor, transmembrane
NetPath pathways: Wnt